Pathway figure: Simplified brassinosteroid biosynthetic pathways in Arabidopsis thaliana starting from campesterol
Paper: Manipulating brassinosteroid signaling pathway to genetically improve horticultural plants. Xiaopeng Li, et al. aBIOTECH. 2025 Jun;6(2). PMC12238443, F1

Caption: Simplified brassinosteroid biosynthetic pathways in Arabidopsis thaliana starting from campesterol. Bold red arrows represent the proposed main BR biosynthetic pathway. Black and blue arrows represent the CN-dependent routes. The light blue lines show the late C-6 oxidation pathway and the dark blue lines show the early C6 oxidation pathway
